13C Metabolic Flux Analysis Identifies an Unusual Route for Pyruvate Dissimilation in Mycobacteria which Requires Isocitrate Lyase and Carbon Dioxide Fixation
13C Metabolic Flux Analysis Identifies an Unusual Route for Pyruvate Dissimilation in Mycobacteria which Requires Isocitrate Lyase and Carbon Dioxide Fixation. Dany J. V. Beste, et al. PLoS Pathog. 2011 Jul;7(7):e1002091. PMC3141028, Figure 10

Schematic of the GAS pathway which is characterised by flux through the glyoxylate shunt and anaplerotic reactions for oxidation of pyruvate and succinyl CoA synthetase for the generation of succinyl CoA. The substrate abbreviations are as in .
